A KEGG ortholog group

This ortholog is DNA helicase B.
KEGG ortholog K15254
Symbol: HELB
EC: 5.6.2.3

Genes in model organisms
* Homo sapiens (human): HELB
* Mus musculus (house mouse): Helb
* Rattus norvegicus (rat): Helb
